Fndc3a (MGI:MGI:1196463)
Organism: Mus musculus
Type: Gene Ontology causal activity model

Annotated activities:
- Fndc3a acts causally upstream of or within spermatid development (occurs in spermatid; occurs in testis) [mutant phenotype: PMID 16904100]
- Fndc3a acts causally upstream of or within Sertoli cell development (occurs in seminiferous tubule) [mutant phenotype: PMID 2164218]
- Fndc3a acts causally upstream of or within cell-cell adhesion [mutant phenotype: PMID 16904100]
- Fndc3a acts causally upstream of or within spermatid development (occurs in sperm; occurs in seminiferous tubule) [mutant phenotype: PMID 1759682]
- Fndc3a acts causally upstream of or within fertilization [mutant phenotype: PMID 16904100]
Other statements:
- Fndc3a (located in acrosomal vesicle (part of testis; part of Leydig cell)) [direct assay: PMID 16904100]
- Fndc3a (located in acrosomal vesicle (part of testis; part of spermatid)) [direct assay: PMID 16904100]
- Fndc3a (located in cytoplasmic vesicle (part of spermatid; part of testis)) [direct assay: PMID 16904100]
- Fndc3a (located in cytosol (part of spermatid; part of testis)) [direct assay: PMID 16904100]
- Fndc3a (located in vesicle membrane (part of Leydig cell; part of testis)) [direct assay: PMID 16904100]
- Fndc3a (located in vesicle membrane (part of spermatid; part of testis)) [direct assay: PMID 16904100]
- spermatid development (occurs in seminiferous tubule) [mutant phenotype: PMID 2164218]
- spermatid development (occurs in testis) [mutant phenotype: PMID 16904100]